MNXR202750: reaction in the MetaNetX namespace

Reaction: 2-Dehydro-D-glucose + H2O2 + L-glutamate = N-(1-deoxy-beta-D-fructopyranos-1-yl)-L-glutamate + O2 + H2O
Mass and charge balanced.
Compounds:
- 2-Dehydro-D-glucose (MNXM1104378; keggC:C02779), C6H10O6, charge 0, SMILES O=C1[C@H](O)O[C@H](CO)[C@@H](O)[C@@H]1O
- H2O2 (MNXM732620; chebi:16240), H2O2, charge 0, SMILES [H]OO[H]
- L-glutamate (MNXM741173; chebi:29985), C5H8NO4, charge -1, SMILES [NH3+][C@@H](CCC(=O)[O-])C(=O)[O-]
- N-(1-deoxy-beta-D-fructopyranos-1-yl)-L-glutamate (MNXM1409463; chebi:228149), C11H18NO9, charge -1, SMILES O=C([O-])CC[C@H]([NH2+]C[C@@]1(O)OC[C@@H](O)[C@@H](O)[C@@H]1O)C(=O)[O-]
- O2 (MNXM735438; chebi:15379), O2, charge 0, SMILES O=O
- H2O (WATER; mnx:WATER), H2O, charge 0, SMILES [H]O[H]

The same reaction in each source database:
- Rhea 77831: N-(1-deoxy-beta-D-fructopyranos-1-yl)-L-glutamate + O2 + H2O = 2-dehydro-D-glucose + L-glutamate + H2O2
